# Translation

Organism: Homo sapiens
Source: MitoCarta3.0 (Rath et al. 2021, PMID:33174596)

Members (9):
- LRPPRC (leucine rich pentatricopeptide repeat containing): (matrix)
- RMND1 (required for meiotic nuclear division 1 homolog): (inner membrane)
- OXA1L (OXA1L mitochondrial inner membrane insertase): (inner membrane)
- MTRES1 (mitochondrial transcription rescue factor 1): (matrix)
- PUSL1 (pseudouridine synthase like 1): (matrix)
- EXD2 (exonuclease 3'-5' domain containing 2): (matrix)
- GUF1 (GTP binding elongation factor GUF1): (matrix)
- SLIRP (SRA stem-loop interacting RNA binding protein): (matrix)
- PPA2 (inorganic pyrophosphatase 2): (matrix)

Further genes annotated to more specific terms (146):
MRPS31, YBEY, MTRF1, COX14, MRPS14, MRPL24, MRPS9, DARS2, MRPL58, MRPS33, MRPL53, TACO1, MRPL9, MTIF3, NOA1, TUFM, MRPL16, MRPS11, MRPS34, MRPL4, ERAL1, TARS2, MTFMT, MRPS25, MRPL22,
MRPL30, MRPL57, AARS2, MRPL55, MRPS24, MRPS22, MRPS2, MRPL3, MRPL21, MRPS23, MRPL46, MRPL33, MTERF3, MTERF4, MRPL12, MRPS10, MRPL14, MRPL42, MRPL52, MRPL51, MTIF2, MRPL43, DAP3, LARS2, MRPS5,
GTPBP10, MPV17L2, PDF, MRPL48, YARS2, MRRF, WARS2, MRPS15, MRPS28, MRPL45, MRPL40, MRM3, MRPL35, MRPL20, NSUN4, MRPS7, MRPS18B, MRPL11, MTRF1L, MRPL47, VARS2, MRPS21, KARS1, GFM1, MRPS17,
MRPL44, NARS2, HEMK1, MRPL19, MRPL28, MRPL36, CARS2, HARS2, GATC, MRPL32, METAP1D, MRPL17, MRPL37, PARS2, MRPS12, MRPS35, GRSF1, GFM2, GATB, MRPL2, MTG2, MRPS30, MARS2, MRPL10, MRPS16,
SARS2, MRPL1, MRPS27, GADD45GIP1, TFB1M, MRPL27, CHCHD1, MRPS6, MALSU1, RBFA, KGD4, MRPL54, TRMT61B, MRPL15, DHX30, MIEF1, NGRN, FASTKD2, MRPS26, MRPL38, MRPL49, MRPL23, AURKAIP1, QRSL1, TSFM,
MRPS18A, MRPL50, MRPL13, MRPL18, RARS2, IARS2, MTRFR, GARS1, DDX28, METTL17, MRM2, COA3, FARS2, MTG1, MRPL41, MRPL34, TIMM21, EARS2, MRPS18C, PTCD3, MRPL39

Parent terms: is a Mitochondrial central dogma
Child terms with annotated genes: Mitochondrial ribosome (83); Translation factors (16); mt-tRNA synthetases (22); Mitochondrial ribosome assembly (24); fMet processing (3)
